Ortholog: ATPase family AAA domain-containing protein 2
KEGG ortholog K22531
Symbol: ATAD2
EC: 3.6.1.-

## Functional classification
* KEGG Orthology (KO) > Not Included in Pathway or Brite > Unclassified: metabolism > Enzymes with EC numbers

## Genes in model organisms
* Homo sapiens (human): ATAD2, ATAD2B
* Mus musculus (house mouse): Atad2b, Atad2
* Saccharomyces cerevisiae (budding yeast): YTA7
* Arabidopsis thaliana (thale cress): AT1G05910
* Rattus norvegicus (rat): Atad2, Atad2b
* Danio rerio (zebrafish): atad2b, atad2
* Schizosaccharomyces pombe (fission yeast): abo1
* Oryza sativa japonica (Japanese rice): 4347572

## References
* Zou JX et al. ANCCA, an estrogen-regulated AAA+ ATPase coactivator for ERalpha, is required for coregulator occupancy and chromatin modification. Proc Natl Acad Sci U S A 104:18067-72 (2007) doi:10.1073/pnas.0705814104
* Leachman NT et al. ATAD2B is a phylogenetically conserved nuclear protein expressed during neuronal differentiation and tumorigenesis. Dev Growth Differ 52:747-55 (2010) doi:10.1111/j.1440-169X.2010.01211.x
